BPIFA1 (Homo sapiens): relations recorded in Comparative Toxicogenomics Database
Gene-to-gene relations here were derived automatically, often by joining two papers through a shared chemical. They need not mean that one gene acts on the other.

BPIFA1 is affected by 17beta-estradiol [PMID 19619570]; 2,3,7,8-tetrachlorodibenzodioxine [PMID 19619570]; Arsenic [PMID 24675094]; CGP 52608 [PMID 28238834]; paracetamol [PMID 26690555]; sodium arsenite [PMID 32201329].
BPIFA1 is in a complex with RORA.